Reaction: Protorifamycin I <=> Rifamycin W
KEGG reaction R06598

Equation:
Protorifamycin I <=> Rifamycin W

Compounds:
  Protorifamycin I (C12246, C35H45NO10)
  Rifamycin W (C12247, C35H45NO11)

Substrate-product pairs:
  Protorifamycin I / Rifamycin W (RC00236)

Comment:
  unclear reaction
